Automatic matches of the figure's words to Homo sapiens gene names (unchecked): MFN1, MFN2, BNIP3

Caption: The molecular mechanism behind mitophagy after stroke. PINK, Parkin, NIX, BNIP3, and the newly-found FUNDC1 are mitophagy receptors in mammalian cells. Mitophagy regulated by PINK1-Parkin-mediated pathway is a multi-step process. Briefly, PINK1 is accumulated on the outer membrane of dysfunctional mitochondria, subsequently to recruit parkin by activating parkin’s cytosolic E3 ubiquitin ligase, then proteins on the outer mitochondrial membrane such as VDAC1 and Mfn1/2 are ubiquitinated by parkin to induce mitophagy. Adapter proteins including p62 are accumulated in the outer mitochondrial membrane after the ubiquitination, leading to ubiquitylated cargo recruited into autophagosomes by binding to LC3. BNIP3 and NIX are related multi-functional outer mitochondrial membrane proteins. Bnip3 and NIX activated mitophagy by binding to Bcl-2 family proteins (including BCL2 and BCL-xL), and also by repressing mTOR or regulating the production of ROS. The molecular mechanism of FUNDC1-mediated mitophagy has not been reported in the pathologies of stroke so far. FUNDC1 phosphorylated at serine 17 under hypoxia stress, thereby to interacting with LC3 and promoting mitophagy. Bcl-xL can inhibit LC-3II conversion, thereby suppressing FUNDC1-mediated mitophagy. In response to the stress of stroke (both of ischemic and hemorrhagic stroke), mitophagy is activated as a stress adaptation to removing dysfunctional mitochondria. Elongated mitochondria were divided into pieces, of which the process is preceded by mitochondrial fission, then autophagosomes, double-membrane vesicles are formed, and sequester targeted cell constituents and mitochondria. The mature autophagosomes then fuse with a lysosome to form the autophagolysosomes, where the mitochondria are subsequently degraded
Paper: Mitophagy, a potential therapeutic target for stroke. Ruiqiao Guan, et al. J Biomed Sci. 2018;25:87. PMC6271612, Fig. 1
Pathway figure: The molecular mechanism behind mitophagy after stroke
